Mitochondrial Complex V inhibition
Key event 1544, AOP-Wiki

Level of organisation: Molecular
Upstream events: Binding of inhibitor to mitochondrial complex V
Downstream events: Decreased, mitochondrial oxidative phosphorylation

Part of:
- Mitochondrial complex inhibition leading to liver injury (AOP 273, as molecular initiating event)

How it works:
The mitochondrial complex V (ATPase) is an enzyme complex located in the inner membrane of mitochondria. It is the fifth out of 5 complexes that together form the mitochondrial respiratory chain.
-
The ATPase catalysed the production of ATP from ADP and Pi using the proton gradient created by complex I,III and IV.
The initiation event is the reversibly or irreversibly interaction to any of the subunits in the mitochondrial complex V, leading to an perturbation of ATP production.

How it is measured or detected:
-
Complex inhibition assays specifically for complex V
The activity of complex IV is always tested in the bovine heart mitochondria provided within the kit or using freshly isolated mitochondria. The kit relies on the following detection of complex V activity:
ATP is converted by ATPase to ADP. The ADP is used by pyruvate kinase to convert Phosphoenolpyruvate to pyruvate. The pyruvate is converted to lactate by lactate dehydrogenase, while oxidising NADH to NAD+. NADH oxidation is measured at 340nm.
-
Mitochondrial Membrane potential using fluorescent dyes.
Positive charged molecules will accumulated in the mitochondria in an inverse proportion as the membrane potential. More polarised mitochondria will accumulate more dye (Rhodamine123, TMRE, TMRM) - leading to a higher fluorescent signal - and the absence of membrane potential leads to an absence of fluorescent signal. An exception is the dye JC1, because this dye has green fluorescence when present in low concentrations (depolarisation) and red fluorescence when accumulated (hyperpolarized)
Measurements
Complex inhibition assays
-
Cayman MitoCheck
MitoCheck® Complex V Activity Assay Kit (Item No. 701000)
-
Abcam
MitoTox™ Complex V OXPHOS Activity Assay Kit (ab109907)
Membrane potential dyes
-
Perry, 2011, mitochondrial membrane potential probes and proton gradient
-
Mitra, 2010, analysis of mitochondrial dynamics and functions using imaging approaches